Peroxisomes, fatty acid beta-oxidation and the human deficiencies of peroxisomal beta-oxidation
Metabolic Interplay between Peroxisomes and Other Subcellular Organelles Including Mitochondria and the Endoplasmic Reticulum. Ronald J. A. Wanders, et al. Front Cell Dev Biol. 2015;3:83. PMC4729952, F3

Peroxisomes, fatty acid beta-oxidation and the human deficiencies of peroxisomal beta-oxidation. (A) Schematic diagram depicting the substrates known to be oxidized in peroxisomes exclusively and the transporters and enzymes involved in their degradation (see text for detailed information). (B) Schematic diagram depicting the substrates known to be oxidized in peroxisomes exclusively and the transporters and enzymes involved in their degradation and the human deficiencies in the peroxisomal beta-oxidation pathway so far identified (see text for more information).

Automatic matches of the figure's words to Homo sapiens gene names (unchecked): ACOX1, ACOX2, LBP, DBP, PTH2
